oxophenylarsine
Mus musculus, Comparative Toxicogenomics Database, MeSH C029341

Oxophenylarsine results in increased expression of mRNA:
- C3ar1, Cc2d2b, Ccl11, Ccl2, Ccl5, Ccl7, Ccr1, Cd177, Cd300lf, Chil3, Csf3, Csta3, Cstdc4, Ctsk, Ctsl, Cxcl1, Cxcl5, Cxcr2, Fgf23, Fos, Hp, Hsp25-ps1, Hspa1a, Hspa1b, Hspa5, Hspa8, Hspa9, Hspb1, Hspb2, Hspb3, Hspb6, Hspb7, Hspb8, Hspd1, Hsph1, Il10, Il19, Il1b, Il24, Il6, Itgb3, Mmp13, Mmp1b, Mmp2, Mmp3, Mrc1, Mrgpra2a, Msr1, Nlrp3, Nos2, Nos3, Oas1a, Oasl1, Osm, Pf4, Plaat5, Plcb1, Prl7b1, Prl8a9, Prok2, Ptger2, Ptgir, Ptgs2, Ptx3, Reg3g, Retnlg, Rrad, Saa1, Saa2, Saa3, Serpina3m, Serpine1, Sirpb1b, Sirpb1c, Slc13a3, Slc39a12, Slfn1, Slfn4, Tbpl2, Timp1, Tlr2, Tpsab1, Tyrobp (PMID 37914412)
- Abr, Acnat1, Arhgap26, Arhgef26, Atp6v0a4, C7, Ccnd3, Cdk14, Clca3a1, Cp, Cyp4a10, Cyp4a14, Dmxl1, Dpyd, Entpd1, Fkbp5, Frmd4b, Ftl1, G6pc1, Gclc, Ghr, Gldc, Glt1d1, Hmgcs2, Hsp90aa1, Hsp90b1, Insr, Kcnj16, Kcnq1ot1, Klf9, Malat1, Map3k5, Neat1, Pck1, Pde10a, Pdk4, Picalm, Pkp4, Plcb4, Plin2, Plod2, Rai14, Rbpms, Sh3rf1, Slc13a1, Slc41a2, Spp1, Srgap3, Sult1d1, Tacc1, Tgfbi, Tshr, Txnip, Vmp1, Zbtb16, Zhx3 (PMID 37699712)
- Hmox1, Nqo1 (PMID 19786557)
- Gsta1 (PMID 7568053)
- Mt1 (PMID 19276070)

Oxophenylarsine results in decreased expression of mRNA:
- Bcl6, Ccl20, Ccl22, H2-Eb1, Il18, Il1a, Il7, Jun, Map2k4, Map2k6, Mef2a, Mef2c, Nfatc3, Ptger4, Ptgs1, Retnla, Ripk2, Tnf (PMID 37914412)

Oxophenylarsine results in increased expression of protein:
- Hsp90aa1, Hspa1a, Hspa5, Hspb1, Il6, Nlrp3 (PMID 37914412)

Oxophenylarsine binds to protein:
- Ins1, Slc2a4 (PMID 1629198)
- Id3 (PMID 23523789)
- Keap1 (PMID 19786557)
- Mtf1 (PMID 19276070)

Oxophenylarsine results in increased cleavage of protein:
- Casp1, Casp3 (PMID 37914412)

Oxophenylarsine results in increased phosphorylation of protein:
- Cd79a, Cd79b (PMID 8559152)

Oxophenylarsine results in decreased activity of protein:
- Ins1 (PMID 2458350)
- Pomc (PMID 12530643)

Oxophenylarsine results in increased secretion of mRNA:
- Lcn2 (PMID 37699712)

Oxophenylarsine results in increased activity of protein:
- Nfe2l2 (PMID 19808700)

Oxophenylarsine results in decreased transport of protein:
- Ntf5 (PMID 11948662)

Oxophenylarsine affects the activity of protein:
- Slc2a1 (PMID 19686715)

Oxophenylarsine results in decreased expression of protein:
- Star (PMID 12530643)

Oxophenylarsine results in decreased uptake of protein:
- Trf (PMID 10865941)

Oxophenylarsine affects the localization of protein:
- Tfrc (PMID 2643384)

Interactions in context:
- SNX-5422 inhibits the reaction [oxophenylarsine results in increased cleavage of CASP1 protein] (PMID 37914412)
- SNX-5422 inhibits the reaction [oxophenylarsine results in increased cleavage of CASP3 protein] (PMID 37914412)
- tanespimycin inhibits the reaction [oxophenylarsine results in increased cleavage of CASP3 protein] (PMID 37914412)
- SNX-5422 inhibits the reaction [oxophenylarsine results in increased expression of CCL11 mRNA] (PMID 37914412)
- SNX-5422 inhibits the reaction [oxophenylarsine results in increased expression of CHIL3 mRNA] (PMID 37914412)
- tanespimycin inhibits the reaction [oxophenylarsine results in increased expression of CHIL3 mRNA] (PMID 37914412)
- oxophenylarsine inhibits the reaction [Colforsin results in increased activity of CREB1 protein] (PMID 20512473)
- oxophenylarsine inhibits the reaction [Colforsin results in increased phosphorylation of CREB1 protein] (PMID 17141199)
- oxophenylarsine inhibits the reaction [Isoproterenol results in increased phosphorylation of CREB1 protein] (PMID 17141199)
- oxophenylarsine inhibits the reaction [Lipopolysaccharides results in increased activity of CREB1 protein] (PMID 20512473)
- SNX-5422 inhibits the reaction [oxophenylarsine results in increased expression of CSF3 mRNA] (PMID 37914412)
- tanespimycin inhibits the reaction [oxophenylarsine results in increased expression of CSF3 mRNA] (PMID 37914412)
- SNX-5422 inhibits the reaction [oxophenylarsine results in increased expression of CTSK mRNA] (PMID 37914412)
- SNX-5422 inhibits the reaction [oxophenylarsine results in increased expression of CTSL mRNA] (PMID 37914412)
- SNX-5422 inhibits the reaction [oxophenylarsine results in increased expression of CXCL1 mRNA] (PMID 37914412)
- SNX-5422 inhibits the reaction [oxophenylarsine results in increased expression of CXCL5 mRNA] (PMID 37914412)
- SNX-5422 inhibits the reaction [oxophenylarsine results in increased expression of CXCR2 mRNA] (PMID 37914412)
- oxophenylarsine inhibits the reaction [EGF protein affects the localization of and results in increased activity of STAT3 protein] (PMID 12093727)
- oxophenylarsine inhibits the reaction [EGF protein binds to and affects the localization of EGFR protein] (PMID 12093727)
- SNX-5422 inhibits the reaction [oxophenylarsine results in increased expression of HMOX1 mRNA] (PMID 37914412)
- SNX-5422 inhibits the reaction [oxophenylarsine results in increased expression of HP mRNA] (PMID 37914412)
- SNX-5422 inhibits the reaction [oxophenylarsine results in increased expression of IL10 mRNA] (PMID 37914412)
- Colforsin inhibits the reaction [oxophenylarsine promotes the reaction [Lipopolysaccharides results in increased expression of IL12B protein]] (PMID 20512473)
- oxophenylarsine promotes the reaction [Lipopolysaccharides results in increased expression of IL12B mRNA] (PMID 20512473)
- oxophenylarsine promotes the reaction [Lipopolysaccharides results in increased expression of IL12B protein] (PMID 20512473)
- oxophenylarsine inhibits the reaction [Colforsin results in increased secretion of IL6 protein] (PMID 17141199)
- oxophenylarsine inhibits the reaction [Isoproterenol results in increased secretion of IL6 protein] (PMID 17141199)
- SNX-5422 inhibits the reaction [oxophenylarsine results in increased expression of IL6 mRNA] (PMID 37914412)
- SNX-5422 inhibits the reaction [oxophenylarsine results in increased expression of IL6 protein] (PMID 37914412)
- tanespimycin inhibits the reaction [oxophenylarsine results in increased expression of IL6 protein] (PMID 37914412)
- Dimercaprol inhibits the reaction [oxophenylarsine inhibits the reaction [INS1 protein results in increased transport of Deoxyglucose]] (PMID 2202293)
- Dimercaprol inhibits the reaction [oxophenylarsine inhibits the reaction [INS1 protein results in increased uptake of Deoxyglucose]] (PMID 3882699)
- oxophenylarsine inhibits the reaction [INS1 protein affects the transport of SLC2A4 protein] (PMID 1536656)
- oxophenylarsine inhibits the reaction [INS1 protein results in increased transport of Deoxyglucose] (PMID 2202293)
- oxophenylarsine inhibits the reaction [INS1 protein results in increased uptake of Deoxyglucose] (PMID 3882699)
- oxophenylarsine promotes the reaction [Vanadates results in increased phosphorylation of INSR protein] (PMID 2458350)
- SNX-5422 inhibits the reaction [oxophenylarsine results in increased expression of ITGB3 mRNA] (PMID 37914412)
- SNX-5422 inhibits the reaction [oxophenylarsine results in increased expression of MMP13 mRNA] (PMID 37914412)
- SNX-5422 inhibits the reaction [oxophenylarsine results in increased expression of MMP2 mRNA] (PMID 37914412)
- SNX-5422 inhibits the reaction [oxophenylarsine results in increased expression of MRC1 mRNA] (PMID 37914412)
- SNX-5422 inhibits the reaction [oxophenylarsine results in increased expression of MSR1 mRNA] (PMID 37914412)
- oxophenylarsine binds to and results in increased activity of NFE2L2 protein (PMID 19786557)
- tanespimycin inhibits the reaction [oxophenylarsine results in increased expression of NLRP3 protein] (PMID 37914412)
- SNX-5422 inhibits the reaction [oxophenylarsine results in increased expression of NOS2 mRNA] (PMID 37914412)
- SNX-5422 inhibits the reaction [oxophenylarsine results in increased expression of NOS3 mRNA] (PMID 37914412)
- [oxophenylarsine results in decreased activity of POMC protein] which results in decreased chemical synthesis of Progesterone (PMID 12530643)
- oxophenylarsine inhibits the reaction [TNF protein results in increased expression of PTGS2 mRNA] (PMID 9576062, 9580637)
- SNX-5422 inhibits the reaction [oxophenylarsine results in increased expression of RRAD mRNA] (PMID 37914412)
- SNX-5422 inhibits the reaction [oxophenylarsine results in increased expression of SAA1 mRNA] (PMID 37914412)
- SNX-5422 inhibits the reaction [oxophenylarsine results in increased expression of SAA3 mRNA] (PMID 37914412)
- SNX-5422 inhibits the reaction [oxophenylarsine results in increased expression of SERPINE1 mRNA] (PMID 37914412)
- oxophenylarsine inhibits the reaction [Cytochalasin B binds to SLC2A1 protein] (PMID 19686715)
- oxophenylarsine inhibits the reaction [Glucose deficiency results in increased activity of SLC2A1 protein] (PMID 19686715)
- oxophenylarsine inhibits the reaction [Methylene Blue results in increased activity of SLC2A1 protein] (PMID 19686715)
- SNX-5422 inhibits the reaction [oxophenylarsine results in increased expression of SPP1 mRNA] (PMID 37914412)
- SNX-5422 inhibits the reaction [oxophenylarsine results in increased expression of TIMP1 mRNA] (PMID 37914412)

Effects on cell and tissue processes:
- oxophenylarsine results in increased apoptotic process, in Skin (PMID 37914412)
- SNX-5422 inhibits the reaction [oxophenylarsine results in increased apoptotic process], in Skin (PMID 37914412)
- tanespimycin inhibits the reaction [oxophenylarsine results in increased apoptotic process], in Skin (PMID 37914412)
- oxophenylarsine results in increased leukocyte migration involved in inflammatory response, in Skin (PMID 37914412)
- SNX-5422 inhibits the reaction [oxophenylarsine results in increased leukocyte migration involved in inflammatory response], in Skin (PMID 37914412)
- tanespimycin inhibits the reaction [oxophenylarsine results in increased leukocyte migration involved in inflammatory response], in Skin (PMID 37914412)
- [oxophenylarsine co-treated with Calcium] affects mitochondrial calcium ion homeostasis, in Liver, Mitochondria (PMID 17912452)
- oxophenylarsine results in increased necrotic cell death, in Skin (PMID 37914412)
- oxophenylarsine results in decreased retinoic acid receptor signaling pathway, in Embryo, Mammalian, Mesoderm, Multipotent Stem Cells (PMID 31652400)
- oxophenylarsine results in decreased smoothened signaling pathway, in 3T3 Cells (PMID 31652400)
